Category: Cadherin related
Organism: Homo sapiens
Source: HGNC, mainclass

Members (17):
CDH23, CDHR1, CDHR2, CDHR3, CDHR4, CDHR5, CLSTN1, CLSTN2, CLSTN3, DCHS1, DCHS2, FAT1, FAT2, FAT3, FAT4, PCDH15, RET